Caption: Proposed diosgenin biosynthetic pathway. 3-Hydroxy-3-methylglutaryl-CoA is converted to mevalonate by 3-hydroxy-3-methylglutaryl-CoA reductase (HMGR) enzyme. This is the major rate limiting step of isoprenoid pathway. Mevalonate is converted to isopentenyl pyrophosphate via series of multiple reactions. Then, diosgenin is produced from squalene by two routes: via cholesterol from lanosterol and via sitosterol from cycloartenol to sterol 3-β-d-glucoside. Finally, the latter is converted to diosgenin by sterol 3-β-glucosyl transferase (STRL) enzyme (dashed lines indicate multiple steps involved in the pathway; arrows indicate the flow of reaction in pathway).
Paper: Elicitation of Diosgenin Production in Trigonella foenum-graecum (Fenugreek) Seedlings by Methyl Jasmonate. Spandan Chaudhary, et al. Int J Mol Sci. 2015 Dec;16(12):29889-29899. PMC4691151, F3
Pathway figure: Proposed diosgenin biosynthetic pathway
